Possible Homo sapiens genes, matched automatically to the figure's text: FGF2, STAT3, PAX3

Caption: Schematic diagram of the FGF2-STAT3-PAX3 signaling pathway
Paper: FGF2 regulates melanocytes viability through the STAT3-transactivated PAX3 transcription. L Dong, et al. Cell Death Differ. 2012 Apr;19(4):616-622. PMC3307977, F6
Pathway figure: Schematic diagram of the FGF2-STAT3-PAX3 signaling pathway
